Organism: Rattus norvegicus

Components:
- Htr3a (5-hydroxytryptamine receptor 3A, UniProt P35563)
- Htr3b (5-hydroxytryptamine receptor 3B, UniProt Q9JJ16)

Ligands: serotonin (5-hydroxytryptamine, CHEBI:28790)
ChEMBL targets: CHEMBL2094116
Evidence: biological system reconstruction evidence based on orthology evidence used in manual assertion (ECO:0005544)
References: PMID 17392525, PMID 24528238

Complex: 5-hydroxytryptamine-3A/B receptor complex
Complex Portal accession: CPX-277
Also called: 5-hydroxytryptamine 3A/B receptor complex; 5-hydroxytryptamine-gated receptor channel; 5-hydroxytryptamine-gated receptor 3A/B complex; 5-HT3-A/B receptor complex; 5HT-3A/B receptor complex; 5HT3-A/B receptor complex; 5-HT-3A/BR complex; 5HT3A/B-R complex; HT-R3A/B complex; HTR3A/B complex; Serotonin-3A/B receptor complex; Serotonin 3A/B receptor complex; Serotonin receptor 3A/B complex; Serotonin-gated receptor 3A/B complex; Serotonin-activated receptor 3A/B complex; 5-HT-3A/B receptor complex; 5HT3A/B receptor complex; 5-HT-3A/B-R complex; 5-HT3A/BR complex; 5-HT3A/B-R complex; 5HT3A/BR complex; HT-R3-A/B complex; HTR3-A/B complex; Serotonin-gated receptor channel; Serotonin 3 (5-HT3) receptor; 5-hydroxytryptamine-3A/b ion channel receptor complex; 5-hydroxytryptamine-3A/B cation-selective channel receptor complex; 5-hydroxytryptamine-3A/B cation channel receptor complex; 5-hydroxytryptamine receptor 3A/B complex; 5-HT3A/B receptor complex

Inward-rectifying, ligand-gated ion channel, which when activated by 5-hydroxytryptamine (5-HT, serotonin) causes fast neuronal depolarization and excitation or modulation of neurotransmitter release depending on their neuronal localisation (central and/or peripheral nervous system). A cation-specific, but otherwise relatively non-selective, ion channel with low conductance. Ca2+-permeability is related to subunit composition with 5HT3A homopentamers being more permeable than 5HT3A/B heteropentamers. Found pre- and post-synaptically but with different properties - pre-synaptic 5-HT3 receptors are predominantly calcium-permeant while post-synaptic receptors are permeant to Na+ and K+. Also Mg2+ permeant. Pre-synaptic depolarisations are generally slower than post-synaptic depolarisations. 5-HT3 receptors increase the frequency of spontaneous excitatory post-synaptic currents (sEPSCs) or miniature EPSCs (mEPSCs). These may be related to 5-HT3-induced depolarisation of pre-synaptic membranes and subsequent activation of cholinergic or glutamatergic neurotransmissions or evoked excitatory post-synaptic currents (eEPSCs) or spontaneous inhibitory post-synaptic currents (sIPSCs) related to GABAergic neurotransmissions post-synaptic 5-HT3 receptor activation. Due to different residues in transmembrane domain M2 of the 5-HT3A and 5-HT3B subunits the 5-HT3A/B heteromeric receptors are more efficient conductors than 5-HT3A homomeric receptors and have increased agonist and antagonist affinity. Homomeric receptors recover faster from desensitisation but are probably less prevalent in vivo. High levels of expression are found in the vagal terminals of the dorsal vagal complex, in the amygdala and the hippocampi. Lower levels of expression are found in the forebrain with lower relative expression in the striatum than the cortical regions. Involved in processes associated with emotion, cognition, memory and pain perception. Involved in ganglionic transmission in the myenteric plexus in the mucosal layer and expressed in the gastrointestinal (GI) tract serotonin mediates control over a variety of physiological functions such as the contraction/relaxation of smooth muscle, and peristaltic and secretory reflexes, directly or indirectly through intrinsic primary afferent neurons. Plays an important role in the regulation of inflammation and immune responses in the peripheral nervous system. Chaperone proteins assist assembly, modifications and export from the ER followed by transport in vesicle-like structures along microtubules to the plasma membrane where they typically form clusters in F-actin-rich regions.

Properties: Pentamer that forms a central channel. Each subunit consists of a large, N-terminal, extracellular domain, four transmembrane (TM) domains (M1-M4), of which M2 lines the channel, as well as intra- and extracellular loops connecting the TM domains and an extracellular C-terminus. Cation selectivity is determined by the M2 TM domain as well as the cytoplasmic M3-M4 loop while conductance efficiency is related to residues in the M3-M4 loop. The 5-HT3A subunits, at least, are N-glycosylated and phosphorylated in the cytoplasmic M3-M4 loop. The 5-HT3A subunit exists as different splice variants in different mammalian species, some of which are only functional in complex with canonical chains. In the 5-HT3A/B heteromer, the 5-HT3A shields the ER-retention signal of the 5-HT3B subunit allowing export of the heteromeric complex from the ER to the plasma membrane.

Gene Ontology: transmembrane transport (GO:0055085); serotonin binding (GO:0051378); serotonin-gated cation-selective channel activity (GO:0022850); serotonin-activated cation-selective channel complex (GO:1904602); serotonin receptor signaling pathway (GO:0007210)